Reaction: UDP + LipidA HP = LipidX HP + U2ga HP
Not balanced or not checked.
Compounds:
- UDP (MNXM1102128; chebi:58223), C9H11N2O12P2, charge -3, SMILES O=C1C=CN([C@@H]2O[C@H](COP(=O)([O-])OP(=O)([O-])[O-])[C@@H](O)[C@H]2O)C(=O)N1
- LipidA HP (MNXM1370478; biggM:lipidA_HP)
- LipidX HP (MNXM12123; biggM:lipidX_HP)
- U2ga HP (MNXM13202; biggM:u2ga_HP)

The same reaction in each source database:
- BiGG: 2 H+ + UDP C9H11N2O12P2 + LipidA HP = LipidX HP + U2ga HP

Names: LPADSS HP

Source identifiers: BiGG LPADSS_HP
MetaNetX MNXR145458
